# Cysteine biosynthesis, methionine => cysteine
KEGG module M00609
Class: Pathway modules > Amino acid metabolism > Cysteine and methionine metabolism

## Reaction steps
Step 1: L-Methionine => S-Adenosyl-L-methionine. Orthophosphate + Diphosphate + S-Adenosyl-L-methionine <=> ATP + L-Methionine + H2O (R00177, EC 2.5.1.6); catalysed by S-adenosylmethionine synthetase (metK, MAT, K00789). Genes: human MAT2B, MAT1A, MAT2A; budding yeast SAM2, SAM1; Arabidopsis SAM1, MAT3, MTO3, SAM-2; E. coli metK.
Step 2: S-Adenosyl-L-methionine => S-Adenosyl-L-homocysteine. S-Adenosyl-L-methionine <=> S-Adenosyl-L-homocysteine (R10404, EC 2.1.1.-); catalysed by putative AdoMet-dependent methyltransferase (yrrT, K17462).
Step 3: S-Adenosyl-L-homocysteine => S-Ribosyl-L-homocysteine. S-Adenosyl-L-homocysteine + H2O <=> S-Ribosyl-L-homocysteine + Adenine (R00194, EC 3.2.2.9); catalysed by adenosylhomocysteine nucleosidase (mtnN, mtn, K01243). Genes: E. coli mtn.
Step 4: S-Ribosyl-L-homocysteine => L-Homocysteine. S-Ribosyl-L-homocysteine <=> (S)-4,5-Dihydroxypentane-2,3-dione + L-Homocysteine (R01291, EC 4.4.1.21); catalysed by S-ribosylhomocysteine lyase (luxS, K07173). Genes: E. coli luxS.
Step 5: L-Homocysteine => L-Cystathionine. O-Acetyl-L-serine + L-Homocysteine <=> L-Cystathionine + Acetate (R10305, EC 2.5.1.134); catalysed by cystathionine beta-synthase (O-acetyl-L-serine) (mccA, K17216).
Step 6: L-Cystathionine => L-Cysteine. L-Cystathionine + H2O <=> L-Cysteine + Ammonia + 2-Oxobutanoate (R01001, EC 4.4.1.1); catalysed by cystathionine gamma-lyase / homocysteine desulfhydrase (mccB, K17217).

## Required orthologs, block by block
Step 1: S-adenosylmethionine synthetase (metK, MAT, K00789)
Step 2: putative AdoMet-dependent methyltransferase (yrrT, K17462)
Step 3: adenosylhomocysteine nucleosidase (mtnN, mtn, K01243)
Step 4: S-ribosylhomocysteine lyase (luxS, K07173)
Step 5: cystathionine beta-synthase (O-acetyl-L-serine) (mccA, K17216)
Step 6: cystathionine gamma-lyase / homocysteine desulfhydrase (mccB, K17217)

## Logical definition
K00789 K17462 K01243 K07173 K17216 K17217

## Pathways
  Cysteine and methionine metabolism (map00270)
  Metabolic pathways (map01100)
  Biosynthesis of amino acids (map01230)
